Eukaryotic peptide chain release factor subunit 1 (gene ETF1, UniProt P62495, HMDBP08381, locus 5q31.1); also called Eukaryotic release factor 1, Protein Cl1, TB3-1, eRF1

Organism: Homo sapiens
Location: Cytoplasm
General function: Involved in translation release factor activity, codon specific
Specific function: Directs the termination of nascent peptide synthesis (translation) in response to the termination codons UAA, UAG and UGA
Domains: eRF1_1 (PF03463), eRF1_2 (PF03464), eRF1_3 (PF03465)

Associated metabolites
Guanosine triphosphate

Gene Ontology
Component: cell part; intracellular part; cytoplasm
Function: translation release factor activity, codon specific; translation release factor activity; translation termination factor activity; translation factor activity, nucleic acid binding; rna binding; nucleic acid binding; binding
Process: cellular component organization or biogenesis; cellular component organization; cellular component disassembly; macromolecular complex disassembly; cellular macromolecular complex disassembly; cellular protein complex disassembly; translational termination

References
PMID 14702039, PMID 15489334, PMID 19413330, PMID 12665801, PMID 19417104, PMID 1537561, PMID 7990965, PMID 9003791, PMID 10413110, PMID 10676813, PMID 17651434